conserved hypothetical protein (PA2604); also called yccA

Organism: Pseudomonas aeruginosa PAO1
Location: Cytoplasmic Membrane
General function: negative regulation of apoptotic process

Gene Ontology:
Component: integral component of membrane
Process: negative regulation of apoptotic process